Relations of Homo sapiens CNNM2 in Comparative Toxicogenomics Database, through Pathway Commons
This database curates links between chemicals and genes. Its gene-to-gene pairs are inferred by rule, often only because both genes are linked to the same chemical, so the cited papers may not show a direct effect.

CNNM2 has its expression controlled by NOG [PMID 27188386].
CNNM2 is affected by (+)-catechin [PMID 24763279]; 5-azacytidine [PMID 19194470]; Arsenic Trioxide [PMID 20458559]; CGP 52608 [PMID 28238834]; Dasatinib [PMID 20579391]; Delta(9)-tetrahydrocannabinol [PMID 29691375]; FR900359 [PMID 37730182]; acrylamide [PMID 32763439]; aflatoxin B1 [PMID 30157460]; all-trans-retinoic acid [PMID 23724009]; amiodarone [PMID 19774075]; benzo[a]pyrene [PMID 27901495]; benzo[a]pyrene diol epoxide I [PMID 20018196]; bisphenol A [PMID 29275510, 34947998]; caffeine [PMID 35688186]; cisplatin [PMID 27594783]; coumarin [PMID 35688186]; cyclosporin A [PMID 20106945]; diazinon [PMID 22964155]; dorsomorphin [PMID 27188386]; doxorubicin [PMID 29803840]; formaldehyde [PMID 23649840]; hydrogen peroxide [PMID 20044591]; irinotecan [PMID 18927307]; methyl methanesulfonate [PMID 23649840].
CNNM2 is affected by silicon dioxide [PMID 25895662]; sodium dodecyl sulfate [PMID 31734321]; titanium dioxide [PMID 34973136]; trichostatin A [PMID 28542535]; triclosan [PMID 30510588]; urethane [PMID 28818685]; valproic acid [PMID 23179753, 25979313, 26272509, 27188386, 29154799].
CNNM2 is in a complex with RORA.